Organism: Homo sapiens

Receptors in cell-cell communication lists:
1. EDAR (Tumor necrosis factor receptor superfamily member EDAR): listed by Baccin 2019 (via LIANA), CellCall (via LIANA), CellChatDB (via LIANA), CellChatDB v2, CellPhoneDB (via LIANA), CellTalkDB, Cellinker (via LIANA), ConnectomeDB2025, EMBRACE (via LIANA), Guide to Pharmacology (via LIANA), HPMR (via LIANA), ICELLNET (via LIANA), ICELLNET v2, LIANA consensus, LRdb, NicheNet v1, NicheNet v2, OmniPath ligrecextra, Ramilowski 2015, connectomeDB2020, iTALK; [this ligand] signalling; secreted signaling; KEGG: hsa04060; Cytokine: TNF; secreted ligand; literature supported; stimulation; PMID 10484778, 11039935, 12084975, 11309369, 11035039, 18304980, 36765055, 17145710
2. EDA2R (Tumor necrosis factor receptor superfamily member 27): listed by Baccin 2019 (via LIANA), CellChatDB (via LIANA), CellChatDB v2, CellPhoneDB (via LIANA), CellTalkDB, Cellinker (via LIANA), ConnectomeDB2025, EMBRACE (via LIANA), Guide to Pharmacology (via LIANA), HPMR (via LIANA), ICELLNET (via LIANA), ICELLNET v2, LIANA consensus, LRdb, NicheNet v1, NicheNet v2, OmniPath ligrecextra, Ramilowski 2015, connectomeDB2020, iTALK; [this ligand] signalling; secreted signaling; KEGG: hsa04060; Cytokine: TNF; secreted ligand; literature supported; stimulation; PMID 10484778, 11039935, 12084975, 12270937
3. IL1RL1 (Interleukin-1 receptor-like 1): listed by Cellinker (via LIANA), NicheNet v2
4. IL9R (Interleukin-9 receptor): listed by NicheNet v1; predicted

Ligand: EDA
Protein name: Ectodysplasin-A